AGP3 (SGD:S000001839)
Organism: Saccharomyces cerevisiae S288C
Type: Gene Ontology causal activity model

Annotated activities:
- AGP3 has amino acid transmembrane transporter activity [PMID 14697254]
- AGP3 acts in amino acid transport [PMID 10654085]
- AGP3 acts in transmembrane transport [PMID 10654085]
Other statements:
- AGP3 (located in endoplasmic reticulum) [PMID 26928762]